Organism: Streptomyces fradiae (Streptomyces roseoflavus)

Member: Demethylmacrocin O-methyltransferase, gene tylE, UniProt Q9ZHQ4, EC 2.1.1.102
  demethylmacrocin + S-adenosyl-L-methionine = macrocin + S-adenosyl-L-homocysteine + H(+) [RHEA:17573] PMID:3170602
  Function: O-methyltransferase that catalyzes the conversion of demethylmacrocin to macrocin, the penultimate step of tylosin antibiotic biosynthesis. Also able to mediate the conversion of demethyllactenocin to lactenocin.
  Evidence for the pathway: experimental (PMID:10510490)
Member: Macrocin O-methyltransferase, gene tylF, UniProt Q9S4D5, EC 2.1.1.101
  macrocin + S-adenosyl-L-methionine = tylosin + S-adenosyl-L-homocysteine + H(+) [RHEA:17269] PMID:3170601, PMID:3479787
  Evidence for the pathway: experimental (PMID:10510490)
Member: 20-oxo-5-O-mycaminosyltylactone 23-monooxygenase, gene tylH1, UniProt Q9ZHQ1, EC 1.14.15.34
  20-oxo-5-O-beta-D-mycaminosyltylonolide + 2 reduced [2Fe-2S]-[ferredoxin] + O2 + 2 H(+) = 5-O-beta-D-mycaminosyltylonolide + 2 oxidized [2Fe-2S]-[ferredoxin] + H2O [RHEA:24524] PMID:7283418
  Evidence for the pathway: experimental (PMID:7283418)
Member: dTDP-3-amino-3,6-dideoxy-alpha-D-glucopyranose N,N-dimethyltransferase, gene tylM1, UniProt P95748, EC 2.1.1.235
  dTDP-3-amino-3,6-dideoxy-alpha-D-glucose + 2 S-adenosyl-L-methionine = dTDP-alpha-D-mycaminose + 2 S-adenosyl-L-homocysteine + 2 H(+) [RHEA:31671] PMID:12119032
  Function: S-adenosyl-L-methionine-dependent methyltransferase involved in the biosynthesis of mycaminose, an essential structural component of the macrolide antibiotic tylosin. Involved in the last step in mycaminose biosynthesis by mediating dimethylation of the hexose C-3' amino group.
  Evidence for the pathway: experimental (PMID:9031628)
Member: Tylactone mycaminosyltransferase, gene tylMII, UniProt P95747, EC 2.4.1.316
  tylactone + dTDP-alpha-D-mycaminose = 5-O-beta-D-mycaminosyltylactone + dTDP + H(+) [RHEA:21468] PMID:15612702
  Regulation: The activity of TylM2 is substantially increased by the addition of the accessory protein TylM3.
  Function: Involved in the biosynthesis of the macrolide antibiotic tylosin derived from the polyketide lactone tylactone. Catalyzes the transfer of alpha-D-mycaminosyl from dTDP-alpha-D-mycaminose to the 5-hydroxyl group of tylactone to yield 5-O-mycaminosytylactone. It can also accept 16-membered tylactone and 12-membered ring macrolide.
  Evidence for the pathway: curator inference (PMID:9031628)
Member: Protein TylM3, gene tylMIII (SFRA_32290), UniProt P95746
  Function: Involved in the biosynthesis of the macrolide antibiotic tylosin derived from the polyketide lactone tylactone. TylM3 is required for the glycosylation of the 5-hydroxyl group of tylactone to yield 5-O-mycaminosytylactone.
  Evidence for the pathway: curator inference (PMID:9031628)

Pathway: tylosin biosynthesis (antibiotic biosynthesis) in Streptomyces fradiae (Streptomyces roseoflavus).
